Pathway: thiamine diphosphate biosynthesis
Organism: Bacillus cereus (strain 03BB102)

Class: Cofactor biosynthesis

Member: Phosphomethylpyrimidine synthase, gene thiC (BCA_5363), UniProt C1EZL5, EC 4.1.99.17
  5-amino-1-(5-phospho-beta-D-ribosyl)imidazole + S-adenosyl-L-methionine = 4-amino-2-methyl-5-(phosphooxymethyl)pyrimidine + CO + 5'-deoxyadenosine + formate + L-methionine + 3 H(+) [RHEA:24840]
  Cofactors: [4Fe-4S] cluster
  Evidence for the pathway: by sequence model
Member: Thiazole synthase, gene thiG (BCA_0795), UniProt C1EYJ3, EC 2.8.1.10
  [ThiS sulfur-carrier protein]-C-terminal-Gly-aminoethanethioate + 2-iminoacetate + 1-deoxy-D-xylulose 5-phosphate = [ThiS sulfur-carrier protein]-C-terminal Gly-Gly + 2-[(2R,5Z)-2-carboxy-4-methylthiazol-5(2H)-ylidene]ethyl phosphate + 2 H2O + H(+) [RHEA:26297]
  Location: Cytoplasm
  Evidence for the pathway: by sequence model
Member: Probable tRNA sulfurtransferase, gene thiI (BCA_4762), UniProt C1EUZ5, EC 2.8.1.4
  [ThiI sulfur-carrier protein]-S-sulfanyl-L-cysteine + a uridine in tRNA + 2 reduced [2Fe-2S]-[ferredoxin] + ATP + H(+) = [ThiI sulfur-carrier protein]-L-cysteine + a 4-thiouridine in tRNA + 2 oxidized [2Fe-2S]-[ferredoxin] + AMP + diphosphate [RHEA:24176]
  [ThiS sulfur-carrier protein]-C-terminal Gly-Gly-AMP + S-sulfanyl-L-cysteinyl-[cysteine desulfurase] + AH2 = [ThiS sulfur-carrier protein]-C-terminal-Gly-aminoethanethioate + L-cysteinyl-[cysteine desulfurase] + A + AMP + 2 H(+) [RHEA:43340]
  Location: Cytoplasm
  Evidence for the pathway: by sequence model

Sub-pathway: 4-methyl-5-(2-phosphoethyl)-thiazole from 5-(2-hydroxyethyl)-4-methylthiazole
Step 1 of 1: Hydroxyethylthiazole kinase, gene thiM (BCA_0454), UniProt C1EVE5, EC 2.7.1.50
  5-(2-hydroxyethyl)-4-methylthiazole + ATP = 4-methyl-5-(2-phosphooxyethyl)-thiazole + ADP + H(+) [RHEA:24212]
  Cofactors: Mg(2+)
  Evidence for the pathway: by sequence model

Sub-pathway: thiamine phosphate from 4-amino-2-methyl-5-diphosphomethylpyrimidine and 4-methyl-5-(2-phosphoethyl)-thiazole
Step 1 of 1: Thiamine-phosphate synthase, gene thiE (BCA_0455), UniProt C1EVE6, EC 2.5.1.3
  2-[(2R,5Z)-2-carboxy-4-methylthiazol-5(2H)-ylidene]ethyl phosphate + 4-amino-2-methyl-5-(diphosphooxymethyl)pyrimidine + 2 H(+) = thiamine phosphate + CO2 + diphosphate [RHEA:47844]
  2-(2-carboxy-4-methylthiazol-5-yl)ethyl phosphate + 4-amino-2-methyl-5-(diphosphooxymethyl)pyrimidine + 2 H(+) = thiamine phosphate + CO2 + diphosphate [RHEA:47848]
  4-methyl-5-(2-phosphooxyethyl)-thiazole + 4-amino-2-methyl-5-(diphosphooxymethyl)pyrimidine + H(+) = thiamine phosphate + diphosphate [RHEA:22328]
  Cofactors: Mg(2+)
  Function: Condenses 4-methyl-5-(beta-hydroxyethyl)thiazole monophosphate (THZ-P) and 2-methyl-4-amino-5-hydroxymethyl pyrimidine pyrophosphate (HMP-PP) to form thiamine monophosphate (TMP).
  Evidence for the pathway: by sequence model
